A KEGG ortholog group

Functional classification:
- KEGG Orthology (KO) > Brite Hierarchies > Protein families: metabolism > Peptidases and inhibitors
- Peptidases and inhibitors > Metallo peptidases > Family M12: astacin/adamalysin family

This ortholog is disintegrin and metalloproteinase domain-containing protein 24.
KEGG ortholog K08611
Symbol: ADAM24
EC: 3.4.24.-

Genes in model organisms:
- Mus musculus (house mouse): Adam24
- Rattus norvegicus (rat): Adam24

References:
- Zhu GZ et al. Testase 1 (ADAM 24) a plasma membrane-anchored sperm protease implicated in sperm function during epididymal maturation or fertilization. J Cell Sci 114:1787-94 (2001)
